A compound

[Properties]
* Formula: C7H8O
* Exact mass: 108.0575
* Mol weight: 108.14

[Reactions]
* Toluene + Oxygen + NADPH + H+ <=> this compound + NADP+ + H2O (R03562, EC 1.14.13.-)
* this compound + Oxygen + NADPH + H+ <=> 2,3-Dihydroxytoluene + NADP+ + H2O (R03566, EC 1.14.13.7)
* 6-Methylsalicylate <=> this compound + CO2 (R03567, EC 4.1.1.52)
* this compound + Oxygen + NADH + H+ <=> 3-Hydroxybenzyl alcohol + NAD+ + H2O (R07665, EC 1.14.13.-)

[Pathways]
* Toluene degradation (map00623)
* Microbial metabolism in diverse environments (map01120)
* Degradation of aromatic compounds (map01220)

Name of this compound: 3-Cresol
KEGG compound C01467
Also called: m-Cresol; 3-Hydroxytoluene; 3-Methylphenol

[Comment]
* Same as: D04951

[Cross-references]
* CAS: 108-39-4
* PubChem: 4642
* ChEBI: 17231
* KNApSAcK: C00035128
* PDB-CCD: CRS[PDBj]
* J-GLOBAL: J1.186J
